2 thiosulfate(out) + phosphate(in) = 2 thiosulfate(in) + phosphate(out)
Rhea reaction RHEA:71635

Left side:
- 2 x thiosulfate [trioxidosulfanidosulfate(1−)] (outside): CHEBI:33542; formula HO3S2, charge -1; SMILES O=S(=O)([O-])S
- phosphate [hydrogenphosphate] (inside): CHEBI:43474; formula HO4P, charge -2; SMILES O=P([O-])([O-])O
Right side:
- 2 x thiosulfate [trioxidosulfanidosulfate(1−)] (inside): CHEBI:33542; formula HO3S2, charge -1; SMILES O=S(=O)([O-])S
- phosphate [hydrogenphosphate] (outside): CHEBI:43474; formula HO4P, charge -2; SMILES O=P([O-])([O-])O
Reaction SMILES (left to right): [H]SS(=O)(=O)[O-].[H]SS(=O)(=O)[O-].O=P([O-])([O-])O>>[H]SS(=O)(=O)[O-].[H]SS(=O)(=O)[O-].O=P([O-])([O-])O
Status: approved, transport across a membrane, chemically balanced.

Enzymes curated in Swiss-Prot (1 proteins, 1 organisms):
- Caenorhabditis elegans: slc-25a10, Mitochondrial dicarboxylate carrier (G5EE96; experimental; PMID:9733776)

Literature: PMID:3355813
